Complex: E2F-1-DP-1 complex
Species: Homo sapiens
Database: CORUM
Synonyms: E2F1-TFDP1 complex
Cell line: HeLa cells
Purification: affinity chromatography technology
Reference: PMID 7969176

Subunits (2):
- E2F1 (E2F transcription factor 1): Transcription factor E2F1
- TFDP1 (transcription factor Dp-1): Transcription factor Dp-1
